ASZ1: pathway-derived functional interactions
Reactome functional interaction network. Organism: Homo sapiens.

ASZ1 is acted on by [activation] FKBP6, HSP90AA1.
ASZ1 is acted on by [catalysis] HENMT1.
ASZ1 is functionally linked, without direction, to [same complex, shared input] DDX4, MOV10L1, PIWIL2, TDRD1, TDRD12.
ASZ1 is functionally linked, without direction, to [shared input] MAEL, PIWIL4, TDRD9, TDRKH.